EC 4.2.1.88: synephrine dehydratase

Reaction catalysed:
- (R)-synephrine = (4-hydroxyphenyl)acetaldehyde + methylamine
Comments:
- Removal of H2O from (R)-synephrine produces a 2,3-enamine, which hydrolyzes to the products shown in the reaction above.
- The enzyme from Arthrobacter synephrinum is highly specific.
Class: Lyases (EC 4.-.-.-) > Carbon-oxygen lyases (EC 4.2.-.-) > Hydro-lyases (EC 4.2.1.-)
Rhea reactions: (R)-synephrine = (4-hydroxyphenyl)acetaldehyde + methylamine (RHEA:32203)
